MNXR171568: reaction in the MetaNetX namespace

Reaction: N(epsilon)-GMP-L-lysyl-[protein] (MNXM1090793) + a 5'-end diphospho-guanosine in mRNA (MNXM1091129) = a 5'-end (5'-triphosphoguanosine)-guanosine in mRNA (MNXM1091131) + L-lysyl-[protein] (MNXM1091310)
Not balanced or not checked.
Compounds:
- N(epsilon)-GMP-L-lysyl-[protein] (MNXM1090793; rheaG:13946)
- a 5'-end diphospho-guanosine in mRNA (MNXM1091129; rheaG:15679)
- a 5'-end (5'-triphosphoguanosine)-guanosine in mRNA (MNXM1091131; rheaG:15681)
- L-lysyl-[protein] (MNXM1091310; rheaG:9752)

The same reaction in each source database:
- Rhea 60848: a 5'-end diphospho-guanosine in mRNA + N(epsilon)-GMP-L-lysyl-[protein] + 2 H(+) = a 5'-end (5'-triphosphoguanosine)-guanosine in mRNA + L-lysyl-[protein]
